Organism: Homo sapiens
Specific function: Cell adhesion protein that promotes adhesion and outgrowth of hippocampal embryonic neurons. Binds directly to bacteria and their components and functions as an opsonin for macrophage phagocytosis of bacteria. Essential in the initiation of the innate immune response and represents a unique pattern-recognition molecule in the ECM for microbial pathogens (By similarity). Binds bacterial lipopolysaccharide (LPS).
Domains: Spond_N (PF06468), TSP1_spondin (PF19028)

Associated metabolites
Lipopolysaccharide

Gene Ontology
Biological process: cell adhesion; innate immune response
Cellular component: extracellular matrix; extracellular vesicular exosome
Molecular function: metal ion binding

References
PMID 14702039, PMID 15815621, PMID 15489334, PMID 12975309, PMID 10512675, PMID 19153605

Protein: Spondin-2 (gene SPON2, UniProt Q9BUD6, HMDBP13734); also called Differentially expressed in cancerous and non-cancerous lung cells 1, Mindin, DIL-1